iLJ478: Pyruvate Met
Organism: Thermotoga maritima MSB8
9 reactions and 13 genes.

reaction | equation | compartment | EC | gene rule | PMID
ACALD: Acetaldehyde dehydrogenase (acetylating) | Acetaldehyde + CoA + NAD+ -> Acetyl-CoA + H+ + NADH | cytosol | 1.2.1.10 | TM0111 and TM0920 | -
POR: Pyruvate synthase | CoA + Ferredoxin (oxidized form 4:2) + Pyruvate <-> Acetyl-CoA + CO2 + Ferredoxin (reduced form 4:2) + H+ | cytosol | - | TM0015 and TM0016 and TM0017 and TM0018 | -
PTAr: Phosphotransacetylase | Acetyl-CoA + Phosphate <-> Acetyl phosphate + CoA | cytosol | 2.3.1.8 | TM1130 | -
ACKr: Acetate kinase | Acetate + ATP <-> Acetyl phosphate + ADP | cytosol | 2.7.2.15, 2.7.2.1 | TM0274 | -
ACYP_2: Acylphosphatase (2) | Acetyl phosphate + H2O -> Acetate + H+ + Phosphate | cytosol | 3.6.1.7 | TM1564 | -
ME1: Malic enzyme (NAD) | L-Malate + NAD+ -> CO2 + NADH + Pyruvate | cytosol | 1.1.1.38, 1.1.1.39 | TM0542 | -
PC: Pyruvate carboxylase | ATP + Bicarbonate + Pyruvate -> ADP + H+ + Oxaloacetate + Phosphate | cytosol | 6.4.1.1 | - | -
OAADC: Oxaloacetate decarboxylase | H+ + Oxaloacetate -> CO2 + Pyruvate | cytosol | 4.1.1.3, 1.1.1.38, 1.1.1.40 | TM0128 and TM0880 | -
LDH_L: L-lactate dehydrogenase | L-Lactate + NAD+ <-> H+ + NADH + Pyruvate | cytosol | 1.1.1.27 | TM1867 | -